MNXR176211: RXN-11931.c

Reaction: 4alpha-formyl-ergosta-7,24(24(1))-dien-3beta-ol (MNXM10256) + FERROCYTOCHROME-B5 (MNXM726613) + NAD(+) (MNXM8) + 2 H2O (WATER) = 4alpha-hydroxymethyl-ergosta-7,24(24(1))-dien-3beta-ol (MNXM10263) + NADH (MNXM10) + FERRICYTOCHROME-B5 (MNXM726595) + O2 (MNXM735438)
Not balanced or not checked.
Compounds:
- 4alpha-formyl-ergosta-7,24(24(1))-dien-3beta-ol (MNXM10256; chebi:142849), C29H46O2, charge 0, SMILES C=C(CC[C@@H](C)[C@H]1CC[C@H]2C3=CC[C@H]4[C@H](C=O)[C@@H](O)CC[C@]4(C)[C@H]3CC[C@]12C)C(C)C
- FERROCYTOCHROME-B5 (MNXM726613; seedM:cpd27031), C34H30FeN4O4*, charge -2, SMILES [*][Fe-2]123N4C5=CC6=C(C=C)C(C)=C(C=C7C(C)=C(CCC(=O)[O-])C(=[N+]71)[CH+]C1=C(CCC(=O)[O-])C(C)=C(C=C4C(C=C)=C5C)N12)N63
- NAD(+) (MNXM8; chebi:57540), C21H26N7O14P2, charge -1, SMILES NC(=O)C1=CC=C[N+]([C@@H]2O[C@H](COP(=O)([O-])OP(=O)([O-])OC[C@H]3O[C@@H](N4C=NC5=C4N=CN=C5N)[C@H](O)[C@@H]3O)[C@@H](O)[C@H]2O)=C1
- H2O (WATER; mnx:WATER), H2O, charge 0, SMILES [H]O[H]
- 4alpha-hydroxymethyl-ergosta-7,24(24(1))-dien-3beta-ol (MNXM10263; chebi:142848), C29H48O2, charge 0, SMILES C=C(CC[C@@H](C)[C@H]1CC[C@H]2C3=CC[C@H]4[C@H](CO)[C@@H](O)CC[C@]4(C)[C@H]3CC[C@]12C)C(C)C
- NADH (MNXM10; chebi:57945), C21H27N7O14P2, charge -2, SMILES NC(=O)C1=CN([C@@H]2O[C@H](COP(=O)([O-])OP(=O)([O-])OC[C@H]3O[C@@H](N4C=NC5=C4N=CN=C5N)[C@H](O)[C@@H]3O)[C@@H](O)[C@H]2O)C=CC1
- FERRICYTOCHROME-B5 (MNXM726595; seedM:cpd27029), C34H30FeN4O4*, charge -1, SMILES [*][Fe-]123N4C5=CC6=C(C=C)C(C)=C(C=C7C(C)=C(CCC(=O)[O-])C(=[N+]71)[CH+]C1=C(CCC(=O)[O-])C(C)=C(C=C4C(C=C)=C5C)N12)N63
- O2 (MNXM735438; chebi:15379), O2, charge 0, SMILES O=O
EC numbers: 1.14.13.-

The same reaction in each source database:
- ModelSEED rxn22242 (RXN-11931.c): NADH + O2 + H+ + 4alpha-hydroxymethyl-ergosta-7,24(241)-dien-3beta-ol + FERRICYTOCHROME-B5 = 2 H2O + NAD + 4alpha-formyl-ergosta-7,24(241)-dien-3beta-ol + FERROCYTOCHROME-B5
